vinpocetine
Homo sapiens, Comparative Toxicogenomics Database, MeSH C013983

Vinpocetine results in decreased activity of protein:
- KCNH2 (PMID 17146843)

Interactions in context:
- vinpocetine inhibits the reaction [KCNH2 protein results in increased transport of Thallium] (PMID 19583963)
- [Melatonin co-treated with coenzyme Q10 co-treated with vinpocetine] inhibits the reaction [Chlorpyrifos results in increased activity of MPO protein] (PMID 26519479)
- vinpocetine inhibits the reaction [PDE7B protein results in increased hydrolysis of Cyclic AMP] (PMID 10814504)
- [Melatonin co-treated with coenzyme Q10 co-treated with vinpocetine] inhibits the reaction [Chlorpyrifos results in increased secretion of TNF protein] (PMID 26519479)

Effects on cell and tissue processes:
- [Melatonin co-treated with coenzyme Q10 co-treated with vinpocetine] inhibits the reaction [Chlorpyrifos results in decreased acetylcholinesterase activity], in Lymphocytes, Cells, Cultured (PMID 26519479)
- [Melatonin co-treated with coenzyme Q10 co-treated with vinpocetine] inhibits the reaction [Chlorpyrifos results in decreased antioxidant activity], in Lymphocytes, Cells, Cultured (PMID 26519479)
- [Melatonin co-treated with coenzyme Q10 co-treated with vinpocetine] inhibits the reaction [Chlorpyrifos results in increased apoptotic process], in Lymphocytes, Cells, Cultured (PMID 26519479)
- vinpocetine analog results in increased cell death, in MCF-7 Cells (PMID 22560901)
- vinpocetine results in decreased cell population proliferation, in MCF-7 Cells (PMID 22560901)
- [Melatonin co-treated with coenzyme Q10 co-treated with vinpocetine] inhibits the reaction [Chlorpyrifos results in increased membrane lipid catabolic process], in Lymphocytes, Cells, Cultured (PMID 26519479)
